# Mur regulon

Organism: Oceanicola batsensis HTCC2597
Source: RegPrecise 3
Regulator type: Transcription factor
Regulation mode: repressor
Size: 4 genes in 1 operons
Method: comparative genomics reconstruction; positions are relative to the first gene's start codon

Regulated operons:
Operon sitA-sitB-sitC-sitD
  Sites: GTTGCGAATGGTTCGCATT at -91 (score 5.5); GTTGCGAATGGTTCGCATC at -60 (score 5.3)
  sitA (OB2597_13568): Manganese ABC transporter, periplasmic-binding protein SitA
  sitB (OB2597_13573): Manganese ABC transporter, ATP-binding protein SitB
  sitC (OB2597_13578): Manganese ABC transporter, inner membrane permease protein SitC
  sitD (OB2597_13583): Manganese ABC transporter, inner membrane permease protein SitD

Biological process: Manganese homeostasis
Effector: Manganese ion, (Mn2+)
Regulator family: FUR
Regulator locus tag: OB2597_02997
Regulog: Mur - Rhodobacterales
